Enzyme: ZAP70 (zeta chain of T cell receptor associated protein kinase 70)
Organism: Homo sapiens
Source: iPTMnet

Substrates (phosphorylation sites) (11):
- DBNL (drebrin like): Y334 (HPRD); Y344 (HPRD); Y335 (HPRD); Y345 (HPRD); Y334 (neXtProt); Y344 (neXtProt); Y334 (SIGNOR); Y344 (SIGNOR); PMID 14557276
- DUSP3 (dual specificity phosphatase 3): Y138 (HPRD); Y138 (neXtProt); Y38 (neXtProt); Y138 (SIGNOR); PMID 12447358
- GAB2 (GRB2 associated binding protein 2): Y614 (HPRD); Y614 (SIGNOR); PMID 11572860
- LAT (linker for activation of T cells): Y156 (HPRD); Y161 (HPRD); Y200 (HPRD); Y220 (HPRD); Y255 (HPRD); Y127 (HPRD); Y132 (HPRD); Y171 (HPRD); Y191 (HPRD); Y226 (HPRD); Y163 (HPRD); Y168 (HPRD); Y207 (HPRD); Y227 (HPRD); Y262 (HPRD); Y126 (HPRD); Y131 (HPRD); Y170 (HPRD); Y190 (HPRD); Y225 (HPRD); Y127 (neXtProt); Y132 (neXtProt); Y171 (neXtProt); Y191 (neXtProt); Y226 (neXtProt); Y156 (SIGNOR); Y161 (SIGNOR); Y200 (SIGNOR); Y220 (SIGNOR); Y255 (SIGNOR); PMID 11368773
- LCP2 (lymphocyte cytosolic protein 2): Y113 (HPRD); Y128 (HPRD); Y145 (HPRD); Y113 (SIGNOR); Y128 (SIGNOR); Y145 (SIGNOR); Y423 (SIGNOR); Y426 (SIGNOR); PMID 10660534, 8702662, 9047237, 12817019
- MAPK14 (mitogen-activated protein kinase 14): Y323 (neXtProt); Y323 (SIGNOR); Y323 (UniProt); PMID 15735648
- MUC1 (mucin 1, cell surface associated): Y238 (HPRD); Y229 (HPRD); Y1203 (SIGNOR); PMID 14766232
- PLCG1 (phospholipase C gamma 1): Y1253 (neXtProt); Y783 (neXtProt); PMID 15161916
- SH2B3 (SH2B adaptor protein 3): Y273 (HPRD); Y273 (SIGNOR); PMID 9169414
- SHC1 (SHC adaptor protein 1): Y349 (HPRD); Y350 (HPRD); Y427 (HPRD); Y239 (HPRD); Y240 (HPRD); Y239 (neXtProt); Y240 (neXtProt); Y349 (SIGNOR); Y350 (SIGNOR); Y427 (SIGNOR); PMID 15688026, 16497976, 17016520, 17389395, 19901323, 20068231, 9685404, 10482988, 10764799, 10816433, 10896916, 10921922 and 14 more
- ZAP70 (zeta chain of T cell receptor associated protein kinase 70): Y126 (HPRD); Y292 (HPRD); Y315 (HPRD); Y319 (HPRD); Y12 (HPRD); Y8 (HPRD); Y126 (neXtProt); Y292 (neXtProt); Y315 (neXtProt); Y319 (neXtProt); Y126 (SIGNOR); Y292 (SIGNOR); Y315 (SIGNOR); Y319 (SIGNOR); Y492 (SIGNOR); Y493 (SIGNOR); PMID 7961936, 15144186, 19901323, 10037717, 8756661, 11828374, 16049944
